# LRP1
Organism: Homo sapiens
Protein name: Prolow-density lipoprotein receptor-related protein 1

Ligands in cell-cell communication lists:
MDK (Midkine): listed by Baccin 2019 (via LIANA), CellChatDB (via LIANA), CellChatDB v2, CellPhoneDB (via LIANA), CellTalkDB, Cellinker (via LIANA), ConnectomeDB2025, EMBRACE (via LIANA), ICELLNET v2, LIANA consensus, LRdb, NicheNet v1, NicheNet v2, OmniPath ligrecextra, Qiao 2014, Ramilowski 2015, connectomeDB2020, iTALK; MK signalling; secreted signaling; secreted ligand; literature supported; predicted; PMID 28356350, 10772929, 26198319, 32196115, 32103204, 16713569
SERPINE1 (Plasminogen activator inhibitor 1): listed by Baccin 2019 (via LIANA), CellTalkDB, Cellinker (via LIANA), ConnectomeDB2025, EMBRACE (via LIANA), ICELLNET v2, LIANA consensus, LRdb, NicheNet v1, NicheNet v2, OmniPath ligrecextra, Ramilowski 2015, Raredon 2019, connectomeDB2020, iTALK; Cell adhesion; secreted ligand; literature supported; stimulation; Protease inhibition; PMID 15001579, 10896774, 31792055, 8626514, 16713569
C3 (Complement C3): listed by Baccin 2019 (via LIANA), CellTalkDB, Cellinker (via LIANA), ConnectomeDB2025, EMBRACE (via LIANA), LIANA consensus, LRdb, NicheNet v1, NicheNet v2, OmniPath ligrecextra, Ramilowski 2015, Raredon 2019, connectomeDB2020, iTALK; secreted ligand; literature supported; stimulation; Complement; PMID 10608878
F8 (Coagulation factor VIII): listed by Baccin 2019 (via LIANA), CellTalkDB, Cellinker (via LIANA), ConnectomeDB2025, EMBRACE (via LIANA), LIANA consensus, LRdb, NicheNet v1, NicheNet v2, OmniPath ligrecextra, Ramilowski 2015, Raredon 2019, connectomeDB2020, iTALK; secreted ligand; literature supported; stimulation; Vasoactive; PMID 11560943, 12522143
MMP9 (Matrix metalloproteinase-9): listed by Baccin 2019 (via LIANA), CellTalkDB, Cellinker (via LIANA), ConnectomeDB2025, EMBRACE (via LIANA), LIANA consensus, LRdb, NicheNet v1, NicheNet v2, OmniPath ligrecextra, Ramilowski 2015, Raredon 2019, connectomeDB2020, iTALK; secreted ligand; literature supported; stimulation; MMP; PMID 11279011
PDGFB (Platelet-derived growth factor subunit B): listed by CellPhoneDB (via LIANA), CellTalkDB, Cellinker (via LIANA), ConnectomeDB2025, EMBRACE (via LIANA), LIANA consensus, LRdb, NicheNet v1, NicheNet v2, OmniPath ligrecextra, Qiao 2014, Ramilowski 2015, connectomeDB2020, iTALK; secreted ligand; literature supported; predicted; growth factor; PMID 11854294
PSAP (Prosaposin): listed by Baccin 2019 (via LIANA), CellTalkDB, Cellinker (via LIANA), ConnectomeDB2025, EMBRACE (via LIANA), LIANA consensus, LRdb, NicheNet v1, NicheNet v2, OmniPath ligrecextra, Ramilowski 2015, Raredon 2019, connectomeDB2020, iTALK; secreted ligand; inferred from the human pair; literature supported; stimulation; Intracellular trafficking; PMID 9707421
SERPINE2 (Glia-derived nexin): listed by Baccin 2019 (via LIANA), CellTalkDB, Cellinker (via LIANA), ConnectomeDB2025, EMBRACE (via LIANA), LIANA consensus, LRdb, NicheNet v1, NicheNet v2, OmniPath ligrecextra, Ramilowski 2015, Raredon 2019, connectomeDB2020, iTALK; secreted ligand; literature supported; stimulation; Protease inhibition; PMID 14596620
A2M (Alpha-2-macroglobulin): listed by Baccin 2019 (via LIANA), CellTalkDB, ConnectomeDB2025, EMBRACE (via LIANA), LIANA consensus, LRdb, NicheNet v1, NicheNet v2, OmniPath ligrecextra, Ramilowski 2015, Raredon 2019, connectomeDB2020, iTALK; secreted ligand; literature supported; stimulation; Protease inhibition; PMID 10652313, 1702392, 12194978, 19026743
APOE (Apolipoprotein E): listed by Baccin 2019 (via LIANA), CellTalkDB, Cellinker (via LIANA), ConnectomeDB2025, EMBRACE (via LIANA), LIANA consensus, LRdb, NicheNet v1, NicheNet v2, OmniPath ligrecextra, Ramilowski 2015, connectomeDB2020, iTALK; secreted ligand; literature supported; predicted; PMID 11421580, 2779654, 22622580, 31677479, 15182176, 20030366, 19026743
F9 (Coagulation factor IX): listed by Baccin 2019 (via LIANA), CellTalkDB, Cellinker (via LIANA), ConnectomeDB2025, EMBRACE (via LIANA), LIANA consensus, LRdb, NicheNet v1, NicheNet v2, OmniPath ligrecextra, Ramilowski 2015, connectomeDB2020, iTALK; secreted ligand; literature supported; stimulation; PMID 11560943, 12522212
LRPAP1 (Alpha-2-macroglobulin receptor-associated protein): listed by CellTalkDB, Cellinker (via LIANA), ConnectomeDB2025, EMBRACE (via LIANA), LIANA consensus, LRdb, NicheNet v1, NicheNet v2, OmniPath ligrecextra, Ramilowski 2015, Raredon 2019, connectomeDB2020, iTALK; plasma membrane ligand; literature supported; stimulation; Intracellular trafficking; PMID 14596620, 10747918, 1374383, 1718973, 20030366, 16101684, 17326667, 33961781, 16938309, 11735425
MMP13 (Collagenase 3): listed by Baccin 2019 (via LIANA), CellTalkDB, Cellinker (via LIANA), ConnectomeDB2025, EMBRACE (via LIANA), LIANA consensus, LRdb, NicheNet v1, NicheNet v2, OmniPath ligrecextra, Ramilowski 2015, connectomeDB2020, iTALK; secreted ligand; literature supported; stimulation; PMID 10514495, 32694578
PLAT (Tissue-type plasminogen activator): listed by CellTalkDB, Cellinker (via LIANA), ConnectomeDB2025, EMBRACE (via LIANA), LIANA consensus, LRdb, NicheNet v1, NicheNet v2, OmniPath ligrecextra, Ramilowski 2015, Raredon 2019, connectomeDB2020, iTALK; secreted ligand; literature supported; stimulation; Vasoactive; PMID 10632583, 11560943, 1502153, 25879083
PLAU (Urokinase-type plasminogen activator): listed by CellTalkDB, Cellinker (via LIANA), ConnectomeDB2025, EMBRACE (via LIANA), LIANA consensus, LRdb, NicheNet v1, NicheNet v2, OmniPath ligrecextra, Ramilowski 2015, Raredon 2019, connectomeDB2020, iTALK; secreted ligand; literature supported; stimulation; Vasoactive; PMID 11560943, 10896774, 8490961
SERPINA1 (Alpha-1-antitrypsin): listed by Baccin 2019 (via LIANA), CellTalkDB, Cellinker (via LIANA), ConnectomeDB2025, LIANA consensus, LRdb, NicheNet v1, NicheNet v2, OmniPath ligrecextra, Ramilowski 2015, Raredon 2019, connectomeDB2020, iTALK; secreted ligand; literature supported; stimulation; Protease inhibition; PMID 8626456, 15131125
SERPING1 (Plasma protease C1 inhibitor): listed by Baccin 2019 (via LIANA), Cellinker (via LIANA), ConnectomeDB2025, EMBRACE (via LIANA), LIANA consensus, LRdb, NicheNet v1, NicheNet v2, OmniPath ligrecextra, Ramilowski 2015, Raredon 2019, connectomeDB2020, iTALK; secreted ligand; literature supported; stimulation; Protease inhibition; PMID 9388254
TFPI (Tissue factor pathway inhibitor): listed by Baccin 2019 (via LIANA), CellTalkDB, ConnectomeDB2025, EMBRACE (via LIANA), LIANA consensus, LRdb, NicheNet v1, NicheNet v2, OmniPath ligrecextra, Ramilowski 2015, Raredon 2019, connectomeDB2020, iTALK; secreted ligand; inferred from the human pair; literature supported; stimulation; Vasoactive; PMID 8824219
THBS1 (Thrombospondin-1): listed by Baccin 2019 (via LIANA), CellTalkDB, Cellinker (via LIANA), ConnectomeDB2025, EMBRACE (via LIANA), LIANA consensus, LRdb, NicheNet v1, NicheNet v2, OmniPath ligrecextra, Ramilowski 2015, connectomeDB2020, iTALK; secreted ligand; literature supported; predicted; PMID 9045712, 14991768, 7775583
WNT3A (Protein Wnt-3a): listed by Baccin 2019 (via LIANA), CellPhoneDB (via LIANA), CellTalkDB, Cellinker (via LIANA), EMBRACE (via LIANA), LIANA consensus, LRdb, NicheNet v1, NicheNet v2, OmniPath ligrecextra, Ramilowski 2015, connectomeDB2020, iTALK; secreted ligand; literature supported; predicted; PMID 14739301
CALR (Calreticulin): listed by CellTalkDB, Cellinker (via LIANA), ConnectomeDB2025, EMBRACE (via LIANA), LIANA consensus, LRdb, NicheNet v1, NicheNet v2, OmniPath ligrecextra, Ramilowski 2015, connectomeDB2020, iTALK; secreted ligand; inferred from the human pair; literature supported; predicted; PMID 14980518, 22045000, 12821648, 16239148, 22234309, 11560994
LIPC (Hepatic triacylglycerol lipase): listed by Baccin 2019 (via LIANA), CellTalkDB, Cellinker (via LIANA), ConnectomeDB2025, EMBRACE (via LIANA), LIANA consensus, LRdb, NicheNet v2, OmniPath ligrecextra, Ramilowski 2015, connectomeDB2020, iTALK; secreted ligand; inferred from the human pair; literature supported; PMID 9716487, 7721852
LPL (Lipoprotein lipase): listed by Baccin 2019 (via LIANA), CellTalkDB, Cellinker (via LIANA), ConnectomeDB2025, EMBRACE (via LIANA), LIANA consensus, LRdb, NicheNet v2, OmniPath ligrecextra, Ramilowski 2015, connectomeDB2020, iTALK; secreted ligand; literature supported; PMID 7510694, 1281473, 7989348
LTF (Lactotransferrin): listed by Baccin 2019 (via LIANA), CellTalkDB, ConnectomeDB2025, EMBRACE (via LIANA), LIANA consensus, LRdb, NicheNet v1, NicheNet v2, OmniPath ligrecextra, Ramilowski 2015, connectomeDB2020, iTALK; secreted ligand; inferred from the human pair; literature supported; stimulation; PMID 15178744, 1464627
SERPINC1 (Antithrombin-III): listed by Baccin 2019 (via LIANA), Cellinker (via LIANA), ConnectomeDB2025, EMBRACE (via LIANA), LIANA consensus, LRdb, NicheNet v1, NicheNet v2, OmniPath ligrecextra, Ramilowski 2015, connectomeDB2020, iTALK; secreted ligand; literature supported; stimulation; PMID 8626456, 14596620
APP (Amyloid-beta precursor protein): listed by CellTalkDB, ConnectomeDB2025, EMBRACE (via LIANA), LIANA consensus, LRdb, NicheNet v1, NicheNet v2, OmniPath ligrecextra, Ramilowski 2015, connectomeDB2020, iTALK; plasma membrane; secreted ligand; literature supported; predicted; PMID 12212791, 7543026
C1QB (Complement C1q subcomponent subunit B): listed by Baccin 2019 (via LIANA), CellTalkDB, ConnectomeDB2025, EMBRACE (via LIANA), LIANA consensus, LRdb, NicheNet v2, OmniPath ligrecextra, Ramilowski 2015, connectomeDB2020, iTALK; secreted ligand; literature supported; PMID 11560994
C4BPA (C4b-binding protein alpha chain): listed by CellTalkDB, Cellinker (via LIANA), ConnectomeDB2025, LIANA consensus, LRdb, NicheNet v2, OmniPath ligrecextra, Ramilowski 2015, connectomeDB2020, iTALK; secreted ligand; literature supported; PMID 11705989
CCN2 (CCN family member 2): listed by Baccin 2019 (via LIANA), CellTalkDB, Cellinker (via LIANA), ConnectomeDB2025, EMBRACE (via LIANA), LIANA consensus, NicheNet v2, OmniPath ligrecextra, connectomeDB2020; secreted ligand; inferred from the human pair; PMID 14585398
FCN2 (Ficolin-2): listed by CellTalkDB, ConnectomeDB2025, LIANA consensus, LRdb, NicheNet v2, OmniPath ligrecextra, Ramilowski 2015, connectomeDB2020, iTALK; secreted ligand; literature supported; PMID 21054788
HSP90B1 (Endoplasmin): listed by CellTalkDB, ConnectomeDB2025, LRdb, NicheNet v1, NicheNet v2, OmniPath ligrecextra, iTALK; inferred from the human pair; stimulation; PMID 11290339, 11248808, 11861214
AGRN (Agrin): listed by CellTalkDB, LIANA consensus, LRdb, NicheNet v1, NicheNet v2, OmniPath ligrecextra; predicted; PMID 32196115
APOA1 (Apolipoprotein A-I): listed by CellTalkDB, LIANA consensus, LRdb, NicheNet v1, NicheNet v2, OmniPath ligrecextra; predicted; PMID 32196115
APOB (Apolipoprotein B-100): listed by CellTalkDB, LIANA consensus, LRdb, NicheNet v1, NicheNet v2, OmniPath ligrecextra; predicted; PMID 32196115
APOC3 (Apolipoprotein C-III): listed by CellTalkDB, ConnectomeDB2025, LIANA consensus, LRdb, NicheNet v2, OmniPath ligrecextra; inferred from the human pair; PMID 27400128
HPX (Hemopexin): listed by CellTalkDB, ConnectomeDB2025, LIANA consensus, LRdb, NicheNet v2, OmniPath ligrecextra; PMID 31078524, 15947085
HSPG2 (Basement membrane-specific heparan sulfate proteoglycan core protein): listed by CellTalkDB, LIANA consensus, LRdb, NicheNet v1, NicheNet v2, OmniPath ligrecextra; predicted; PMID 7526899
APOA2 (Apolipoprotein A-II): listed by CellTalkDB, LIANA consensus, LRdb, NicheNet v2, OmniPath ligrecextra; PMID 32196115
APOA4 (Apolipoprotein A-IV): listed by CellTalkDB, LIANA consensus, LRdb, NicheNet v2, OmniPath ligrecextra; PMID 32196115
APOC2 (Apolipoprotein C-II): listed by CellTalkDB, LIANA consensus, LRdb, NicheNet v2, OmniPath ligrecextra; PMID 32196115
GPC3 (Glypican-3): listed by CellTalkDB, LIANA consensus, LRdb, NicheNet v2, OmniPath ligrecextra; PMID 32196115
CTGF: listed by LRdb, NicheNet v1, Ramilowski 2015, iTALK; literature supported; predicted; growth factor; PMID 14585398
MBL2 (Mannose-binding protein C): listed by Cellinker (via LIANA), ConnectomeDB2025, LIANA consensus, NicheNet v2; PMID 11560994, 21054788
ERFE (Erythroferrone): listed by CellPhoneDB (via LIANA), LIANA consensus, NicheNet v2
GPC6 (Glypican-6): listed by LRdb, NicheNet v2, OmniPath ligrecextra
HSP90AA1 (Heat shock protein HSP 90-alpha): listed by CellTalkDB, ConnectomeDB2025, OmniPath ligrecextra; PMID 31273033, 30061663, 11290339
PCSK9 (Proprotein convertase subtilisin/kexin type 9): listed by CellTalkDB, LIANA consensus, NicheNet v2; PMID 28495363
PF4 (Platelet factor 4): listed by CellTalkDB, ConnectomeDB2025, LIANA consensus; PMID 20806113, 19605848
VWF (von Willebrand factor): listed by CellTalkDB, ConnectomeDB2025, LIANA consensus; inferred from the human pair; PMID 22234691
DCN (Decorin): listed by Cellinker (via LIANA), NicheNet v2
FCN1 (Ficolin-1): listed by EMBRACE (via LIANA), NicheNet v2
LGALS9 (Galectin-9): listed by CellPhoneDB (via LIANA), LIANA consensus
SI (Sucrase-isomaltase, intestinal): listed by EMBRACE (via LIANA), NicheNet v2
TIMP1 (Metalloproteinase inhibitor 1): listed by ConnectomeDB2025, NicheNet v1; predicted; PMID 11279011, 32702237
ADAMTS1 (A disintegrin and metalloproteinase with thrombospondin motifs 1): listed by ConnectomeDB2025; PMID 36028175
C1QA (Complement C1q subcomponent subunit A): listed by ConnectomeDB2025; PMID 11560994
CCN1 (CCN family member 1): listed by ConnectomeDB2025; PMID 22363611
CEMIP (Cell migration-inducing and hyaluronan-binding protein): listed by ConnectomeDB2025; PMID 36028175
CLSTN1 (Calsyntenin-1): listed by NicheNet v1; predicted
CTSG (Cathepsin G): listed by NicheNet v1; predicted
F2 (Prothrombin): listed by NicheNet v1; predicted
FURIN (Furin): listed by NicheNet v2
HGFAC (Hepatocyte growth factor activator serine protease): listed by ConnectomeDB2025; PMID 36028175
HMGB1 (High mobility group protein B1): listed by ConnectomeDB2025; PMID 36028175
HMGB2 (High mobility group protein B2): listed by ConnectomeDB2025; PMID 36028175
HSPA1A (Heat shock 70 kDa protein 1A): listed by ConnectomeDB2025; inferred from the human pair; PMID 11290339
HSPA4 (Heat shock 70 kDa protein 4): listed by ConnectomeDB2025; inferred from the human pair; PMID 27925208
Heme: listed by MEBOCOST; metabolite transporter
IGFBP7 (Insulin-like growth factor-binding protein 7): listed by ConnectomeDB2025; PMID 36028175
JAG1 (Protein jagged-1): listed by NicheNet v1; predicted
LDLR (Low-density lipoprotein receptor): listed by Cellinker (via LIANA)
LIF (Leukemia inhibitory factor): listed by ConnectomeDB2025; PMID 36028175
MMP1 (Interstitial collagenase): listed by ConnectomeDB2025; PMID 32694578, 32702237
NCSTN (Nicastrin): listed by Cellinker (via LIANA)
PLAUR (Urokinase plasminogen activator surface receptor): listed by ConnectomeDB2025; PMID 10896774
RAP: listed by LRdb; PMID 27956551
SERPIND1 (Heparin cofactor 2): listed by ConnectomeDB2025; PMID 8626456
SFTPA1 (Pulmonary surfactant-associated protein A1): listed by ConnectomeDB2025; inferred from the human pair; PMID 14531999
SFTPD (Pulmonary surfactant-associated protein D): listed by ConnectomeDB2025; inferred from the human pair; PMID 14531999
SLIT2 (Slit homolog 2 protein): listed by ConnectomeDB2025; PMID 36028175
SPARC (SPARC): listed by ConnectomeDB2025; PMID 36028175
THBS2 (Thrombospondin-2): listed by NicheNet v1; predicted
THBS4 (Thrombospondin-4): listed by NicheNet v1; predicted
TIMP1+MMP9: listed by ICELLNET v2; PMID 11279011
TIMP3 (Metalloproteinase inhibitor 3): listed by ConnectomeDB2025; PMID 32694578
TNFAIP6 (Tumor necrosis factor-inducible gene 6 protein): listed by ConnectomeDB2025; PMID 36028175
WNT3 (Proto-oncogene Wnt-3): listed by NicheNet v1; predicted